2-deoxy-D-ribose 1-phosphate degradation in Ureaplasma parvum serovar 3 (strain ATCC 700970)

Class: Carbohydrate degradation

Sub-pathway: D-glyceraldehyde 3-phosphate and acetaldehyde from 2-deoxy-alpha-D-ribose 1-phosphate
Step 2 of 2: Deoxyribose-phosphate aldolase, gene deoC (UU585), UniProt Q9PPQ4, EC 4.1.2.4
  2-deoxy-D-ribose 5-phosphate = D-glyceraldehyde 3-phosphate + acetaldehyde [RHEA:12821]
  Location: Cytoplasm
  Evidence for the pathway: by sequence model
